EC 1.1.99.26: 3-hydroxycyclohexanone dehydrogenase

Reaction catalysed:
- 3-hydroxycyclohexanone + A = cyclohexane-1,3-dione + AH2
Comments:
- 2,6-dichloroindophenol and methylene blue can act as acceptors.
Class: Oxidoreductases (EC 1.-.-.-) > Acting on the CH-OH group of donors (EC 1.1.-.-) > With other acceptors (EC 1.1.99.-)
Rhea reactions: 3-hydroxycyclohexanone + A = cyclohexane-1,3-dione + AH2 (RHEA:15905)
